Pathway figure: Model of E2-induced criss-cross transactivation of EGFR through activation of the SphK1–S1P signaling pathway
Paper: Estrogen transactivates EGFR via the sphingosine 1-phosphate receptor Edg-3: the role of sphingosine kinase-1. Olga Sukocheva, et al. J Cell Biol. 2006 Apr 24;173(2):301-310. PMC2063820, F8
Text mining of the figure suggests these Homo sapiens genes: EGF, SPHK1, MBTPS1

Caption: Model of E2-induced criss-cross transactivation of EGFR through activation of the SphK1–S1P signaling pathway. E2, acting on its own receptors (GPR30 and/or mER), induces the activation of SphK1 release of S1P and the consequent activation of the S1P receptor Edg-3, leading to the EGFR transactivation.
